(R)-pantothenate biosynthesis in Cereibacter sphaeroides (strain ATCC 17025 / ATH 2.4.3) (Rhodobacter sphaeroides)

Class: Cofactor biosynthesis

Sub-pathway: (R)-pantoate from 3-methyl-2-oxobutanoate
Step 1 of 2: 3-methyl-2-oxobutanoate hydroxymethyltransferase, gene panB (Rsph17025_2496), UniProt A4WVH0, EC 2.1.2.11
  (6R)-5,10-methylene-5,6,7,8-tetrahydrofolate + 3-methyl-2-oxobutanoate + H2O = 2-dehydropantoate + (6S)-5,6,7,8-tetrahydrofolate [RHEA:11824]
  Cofactors: Mg(2+)
  Location: Cytoplasm
  Function: Catalyzes the reversible reaction in which hydroxymethyl group from 5,10-methylenetetrahydrofolate is transferred onto alpha-ketoisovalerate to form ketopantoate.
  Evidence for the pathway: by sequence model
